O-GlcNAcylation in Cancer Biology: Linking Metabolism and Signaling
O-GlcNAcylation in Cancer Biology: Linking Metabolism and Signaling. Christina M. Ferrer, et al. J Mol Biol. ;428(16):3282-3294. PMC4983259, F1

In left panel, the hexosamine pathway controls O-GlcNAcylation of nuclear and cytoplasmic proteins. A small fraction (2-5%) of glucose enters the HBP and fructose-6-phosphate is converted to glucosamine-6-phosphate by the rate-limiting enzyme of this pathway glutamine:fructose-6- amidotransferase (GFAT). UDP-N-acetylglucosamine (UDP-GlcNAc) is generated in subsequent steps and used as substrate by O-GlcNAc transferase (OGT) to add GlcNAc to serine or threonine residues of nuclear or cytoplasmic target proteins. O-GlcNAc modifications can be removed from proteins by the glycoside hydrolase O-GlcNAcase (OGA). In right panel, the receptor tyrosine kinase (RTK)-mediated signaling pathways converge on mTOR to regulate key transcription factors involved in cancer metabolism including HIF-1α, c-MYC, and SREBP-1. LKB1/AMPK negatively regulate mTOR pathway and metabolism. OGT and O-GlcNAcylation can intersect with this pathway at level of AMPK and regulation of key metabolic transcription factors HIF-1α and c-Myc. Abbreviations: HK2, hexokinase, PFKFB3, 6-phosphofructo-2-kinase/fructose-2,6-bisphosphatase, isoform 3; PDK1, pyruvate dehydrogenase kinase, isozyme 1; PGK, phosphoglycerate kinase; PKM2, pyruvate kinase M2 isoform; LDHA, lactate dehydrogenase A; GLS1, glutaminae 1; ACLY, ATP citrate lyase; FASN, fatty acid synthase; ACC1, acetyl-CoA carboxylase 1.

Text mining of the figure suggests these Homo sapiens genes: MTOR, PTEN, OGT, OGA, HK2, LDHA, PDK1, PFKFB3, ACLY, FASN
Text mining of the figure suggests these Mus musculus genes: Mtor, Pten, ras, Ogt, Oga, Hif1a, Myc, Hk2, Ldha, Pdk1, Pfkfb3, Acly, Fasn
